Possible Homo sapiens genes, matched automatically to the figure's text: CDH1, CTNNB1, MIR196A2, PDCD4, MAP4K1, CDK6, CDK4, MIR208A, MIR421, MEG3, EZH2, XIST, CASC15, LINC00472, HOTAIR

Caption: Different ncRNAs regulate PDCD4 in mutiple ways. (i) miRNAs target PDCD4 directly to promote tumor progression via several pathways. Briefly, PDCD4 reduces the expression of Snail directly or by NF-κB/Akt pathway and leads to up-regulation of E-cadherin, inhibition of β-catenin dependent transcription, and decrease of the expression of c-Myc and uPAR. Down-regulated c-Myc subsequently inhibits MAP4K1 expression, thereby inhibiting AP-1 transcription to impede proliferation, promotion, and invasion. PDCD4 could decrease CDK4/6 via the upregulation of p21, thus leading to reduced cell proliferation. (ii) LncRNAs could function as oncogene and downregulate PDCD4 expression by recruiting EZH2. (iii) LncRNAs could also function as tumor suprefessor to sponge miRNAs, which may counteract the effects of miRNAs on PDCD4.
Paper: The Regulatory Role of Non-coding RNAs on Programmed Cell Death Four in Inflammation and Cancer. Mengxiang Zhao, et al. Front Oncol. 2019;9:919. PMC6759660, Figure 2
Pathway figure: Different ncRNAs regulate PDCD4 in mutiple ways
